GNRH1
Type: protein
Organism: Homo sapiens
Identifier: P01148
Protein name: Progonadoliberin-1

Targets:
- GNRH1 up-regulates the activity of EGR1 by binding. PMID 19106114
- GNRH1 down-regulates the activity of AR by binding. PMID 17202804
- GNRH1 increases the expression of EGR1 by transcriptional regulation (indirect). PMID 19106114